MNXR206899: reaction in the MetaNetX namespace

Reaction: Sm (D18:1/16:1), Sphingomyelin (MNXM1560748) [side 1] + H(+) (MNXM1) [side 2] + ADP (MNXM40333) [side 2] + phosphate (MNXM9) [side 2] = Sm (D18:1/16:1), Sphingomyelin (MNXM1560748) [side 2] + ATP (MNXM3) [side 2] + H2O (WATER) [side 2]
Mass and charge balanced. Transport between compartments.
Compounds:
- Sm (D18:1/16:1), Sphingomyelin (MNXM1560748; vmhM:sphmyln181161_hs), C39H78N2O6P, charge 1, SMILES CCCCCCC=CCCCCCCCC(O)=NC(COP(=O)(O)OCC[N+](C)(C)C)C(O)C=CCCCCCCCCCCCCC
- H(+) (MNXM1; mnx:PROTON), H, charge 1, SMILES [H+]
- ADP (MNXM40333; chebi:456216), C10H12N5O10P2, charge -3, SMILES NC1=NC=NC2=C1N=CN2[C@@H]1O[C@H](COP(=O)([O-])OP(=O)([O-])[O-])[C@@H](O)[C@H]1O
- phosphate (MNXM9; chebi:43474), HO4P, charge -2, SMILES [H]OP(=O)([O-])[O-]
- ATP (MNXM3; chebi:30616), C10H12N5O13P3, charge -4, SMILES NC1=NC=NC2=C1N=CN2[C@@H]1O[C@H](COP(=O)([O-])OP(=O)([O-])OP(=O)([O-])[O-])[C@@H](O)[C@H]1O
- H2O (WATER; mnx:WATER), H2O, charge 0, SMILES [H]O[H]

The same reaction in each source database:
- VMH SPHMYLN181161_hs_ATPt: Water [cytosol] + ATP [cytosol] + Sm (D18:1/16:1), Sphingomyelin [cytosol] => h [cytosol] + ADP [cytosol] + hydrogenphosphate [cytosol] + Sm (D18:1/16:1), Sphingomyelin [extracellular]
